Network analysis using Ingenuity Pathway Analysis (IPA) among 4 upregulated (a: HMGB1, HOXA13, SREBF2, MECOM) and 3 downregulated (b: NCOA2, CSHL1, HDAC5) transcription factors and differentially expressed genes due to onset of ketosis postpartum
Hepatic metabolomics and transcriptomics to study susceptibility to ketosis in response to prepartal nutritional management. Khuram Shahzad, et al. J Anim Sci Biotechnol. 2019;10:96. PMC6918647, Fig. 3

Network analysis using Ingenuity Pathway Analysis (IPA) among 4 upregulated (a: HMGB1, HOXA13, SREBF2, MECOM) and 3 downregulated (b: NCOA2, CSHL1, HDAC5) transcription factors and differentially expressed genes due to onset of ketosis postpartum. Both groups of cows were fed a diet containing 1.54 Mcal/kg of dry matter and 15.0% crude protein from − 21 days prepartum to calving, and a common lactation diet containing 1.75 Mcal/kg of dry matter and 17.5% crude protein

Possible Homo sapiens genes, matched automatically to the figure's text: BMP7, BMP2, DCN, ITGB4, NAPB, SKIL, SREBF2, TMEM97, PLIN2, ACR, EBP, DBI, FOXA2, TSC22D3, GHRHR, FST, FGB, TRIM24, NCOA2, AHR, PTEN
